GCM2 (Homo sapiens): relations recorded in Comparative Toxicogenomics Database

GCM2 is affected by Resveratrol [PMID 23557933]; benzo[a]pyrene [PMID 27901495]; methylisothiazolinone [PMID 31629900]; paracetamol [PMID 22230336, 26690555]; sirolimus [PMID 21245298]; trichostatin A [PMID 24935251].